Reaction: FADH2 (MNXM1105762) + (2E)-5-Methylhexa-2,4-dienoyl-CoA (MNXM1371911) + 6 H(+) (MNXM1) = FAD (MNXM1364149) + 5-Methylhex-4-enoyl-CoA (MNXM738155)
Mass and charge balanced.
Compounds:
- FADH2 (MNXM1105762; chebi:58307), C27H33N9O15P2, charge -2, SMILES CC1=CC2=C(C=C1C)N(C[C@H](O)[C@H](O)[C@H](O)COP(=O)([O-])OP(=O)([O-])OC[C@H]1O[C@@H](N3C=NC4=C3N=CN=C4N)[C@H](O)[C@@H]1O)C1=C(N2)C(=O)NC(=O)N1
- (2E)-5-Methylhexa-2,4-dienoyl-CoA (MNXM1371911; seedM:cpd15172), C28H40N7O17P3S, charge -4, SMILES CC(C)=C/C=C/C(=O)SCCNC(=O)CCNC(=O)[C@H](O)C(C)(C)COP(=O)([O-])OP(=O)([O-])OC[C@@H]1O[C@@H](N2C=NC3=C(N)N=CN=C32)[C@H](O)[C@@H]1OP(=O)([O-])[O-]
- H(+) (MNXM1; mnx:PROTON), H, charge 1, SMILES [H+]
- FAD (MNXM1364149; chebi:57692), C27H33N9O15P2, charge 0, SMILES CC1=CC2=C(C=C1C)N(C[C@H](O)[C@H](O)[C@H](O)COP(=O)(O)OP(=O)(O)OC[C@H]1O[C@@H](N3C=NC4=C3N=CN=C4N)[C@H](O)[C@@H]1O)C1=NC(=O)NC(=O)C1=N2
- 5-Methylhex-4-enoyl-CoA (MNXM738155; keggC:C16470), C28H46N7O17P3S, charge 0, SMILES CC(C)=CCCC(=O)SCCNC(=O)CCNC(=O)[C@H](O)C(C)(C)COP(=O)(O)OP(=O)(O)OC[C@H]1O[C@@H](N2C=NC3=C2N=CN=C3N)[C@H](O)[C@@H]1OP(=O)(O)O

The same reaction in each source database:
- ModelSEED: FAD + 5-Methylhex-4-enoyl-CoA = FADH2 + (2E)-5-Methylhexa-2,4-dienoyl-CoA

Names: R08092
EC numbers: 1.3.99.-
Source identifiers: ModelSEED rxn07881
MetaNetX MNXR192237
